Source: MetaCyc pathway diagram

Processes:
1. 2 UQH2 [plasma membrane] + O2 + 5 H+ => 5 H+ [outer membrane-bounded periplasmic space] + 2 H2O + 2 UQ [plasma membrane]
   catalysed by: cytochrome bo3 ubiquinol oxidase (CyoA, CyoC, CyoB, CyoD) (needs or is activated by a phospholipid [plasma membrane], Cu2+ [plasma membrane], ferroheme b [plasma membrane], heme o [plasma membrane]) (inhibited by Co2+ [plasma membrane], piericidin A [plasma membrane], Zn2+ [plasma membrane], potassium cyanide [plasma membrane], hydroxylamine [plasma membrane], 2-n-heptyl-4-hydroxyquinoline-N-oxide [plasma membrane], N,N-dimethylacetamide [plasma membrane], azide [plasma membrane], formamide [plasma membrane], Cd2+ [plasma membrane], N,N-Dimethylformamide [plasma membrane], hydrogen sulfide [plasma membrane])
2. UQ + pro => (S)-1-pyrroline-5-carboxylate + H+ + UQH2
   catalysed by: PutA (needs or is activated by FAD) (inhibited by N-propargylglycine, (S)-lactate, amobarbital, (R)-lactate, pyruvate, L-tetrahydro-2-furoic acid, azetidine-2-carboxylate)

The pathway described above is: proline to cytochrome bo oxidase electron transfer

Identifier: PWY0-1544
